Caption: Heat map of phenylpropanoid-flavonoid synthesis pathway of petals of three colors: W_Flo, Y_Flo and P_FLo. The color of each rectangle represents the average amount of flavonoid metabolites in the two biological replicates. The blue rectangle means low and the red means high. PAL: phenyl ammonia-lyase; C4H: cinnamate 4-hydroxylase; 4CL: 4-coumarate-CoA ligase; CHS: chalcone synthase; CHI: chalcone isomerase; DFR: dihydroflavonol 4-reductase; FLS: flavonol synthase; F3H: flavonoid 3-hydroxylase; F3’H: flavonoid 3′-hydroxylase; F3′5’H: flavonoid 3′5′-hydroxylase; FNS, flavonoid synthase; ANS, anthocyanidin synthase; UFGT: UDP-glucose: flavonoid 3- O-glucosyltransferase
Paper: Transcriptomic and metabolomic profiling of flavonoid biosynthesis provides novel insights into petals coloration in Asian cotton (Gossypium arboreum L.). Aishuang Xing, et al. BMC Plant Biol. 2022;22:416. PMC9425979, F3
Pathway figure: Transcriptomic and metabolomic profiling of flavonoid biosynthesis provides novel insights into petals coloration in Asian cotton (Gossypium arboreum L.)
